Occurrence, Cytoplasmic vacuolization (kupffer cell)
Key event 837, AOP-Wiki

Level of organisation: Cellular
Cell type: Kupffer cell
Component: process autophagic cell death (GO:0048102), action occurrence
Upstream events: Damage, Lipid bilayer; Disturbance, Lysosomal function; Increase, Mitochondrial dysfunction
Downstream events: Induction, Microvesicular fat; Formation, Mallory body

Part of:
- Phospholipase A2 (LPLA2) inhibitors leading to hepatotoxicity (AOP 130, as key event)